MNXR156203: CDP-ethanolamine: diacylglycerol ethanolamine phosphotransferase (22:6(4Z,7Z,10Z,13Z,16Z,19Z)/18:2(9Z,12Z))

Reaction: 1,2-Diacyl-sn-glycerol(22:6(4Z,7Z,10Z,13Z,16Z,19Z)/18:2(9Z,12Z)) + CDP-ethanolamine = Phosphatidylethanolamine(22:6(4Z,7Z,10Z,13Z,16Z,19Z)/18:2(9Z,12Z)) + CMP
Not balanced or not checked.

The same reaction in each source database:
- BiGG ETHAPT_DHA_LNA_c (CDP-ethanolamine: diacylglycerol ethanolamine phosphotransferase (22:6(4Z,7Z,10Z,13Z,16Z,19Z)/18:2(9Z,12Z))): CMP C9H12N3O8P + H+ + Phosphatidylethanolamine(22:6(4Z,7Z,10Z,13Z,16Z,19Z)/18:2(9Z,12Z)) = CDPethanolamine C11H19N4O11P2 + 1,2-Diacyl-sn-glycerol(22:6(4Z,7Z,10Z,13Z,16Z,19Z)/18:2(9Z,12Z))
